Organism: Oryza sativa subsp. japonica (Rice)

Member: Probable cellulose synthase A catalytic subunit 1 [UDP-forming], gene CESA1 (Os05g0176100), UniProt Q6AT26, EC 2.4.1.12
  [(1->4)-beta-D-glucosyl](n) + UDP-alpha-D-glucose = [(1->4)-beta-D-glucosyl](n+1) + UDP + H(+) [RHEA:19929]
  Cofactors: Mn(2+), Zn(2+)
  Location: Cell membrane; Multi-pass membrane protein
Member: Putative cellulose synthase A catalytic subunit 11 [UDP-forming], gene CESA11 (Os06g0600550), UniProt Q69XK5, EC 2.4.1.12
  [(1->4)-beta-D-glucosyl](n) + UDP-alpha-D-glucose = [(1->4)-beta-D-glucosyl](n+1) + UDP + H(+) [RHEA:19929]
  Cofactors: Mn(2+), Zn(2+)
  Location: Cell membrane; Multi-pass membrane protein
Member: Probable cellulose synthase A catalytic subunit 2 [UDP-forming], gene CESA2 (Os03g0808100), UniProt Q84M43, EC 2.4.1.12
  [(1->4)-beta-D-glucosyl](n) + UDP-alpha-D-glucose = [(1->4)-beta-D-glucosyl](n+1) + UDP + H(+) [RHEA:19929]
  Cofactors: Mn(2+), Zn(2+)
  Location: Cell membrane; Multi-pass membrane protein
  Function: Probable catalytic subunit of cellulose synthase terminal complexes ('rosettes'), required for beta-1,4-glucan microfibril crystallization, a major mechanism of the cell wall formation.
Member: Probable cellulose synthase A catalytic subunit 3 [UDP-forming], gene CESA3 (Os07g0424400), UniProt Q69V23, EC 2.4.1.12
  [(1->4)-beta-D-glucosyl](n) + UDP-alpha-D-glucose = [(1->4)-beta-D-glucosyl](n+1) + UDP + H(+) [RHEA:19929]
  Cofactors: Mn(2+), Zn(2+)
  Location: Cell membrane; Multi-pass membrane protein
  Function: Probable catalytic subunit of cellulose synthase terminal complexes ('rosettes'), required for beta-1,4-glucan microfibril crystallization, a major mechanism of the cell wall formation.
Member: Cellulose synthase A catalytic subunit 4 [UDP-forming], gene CESA4 (Os01g0750300), UniProt Q5JN63, EC 2.4.1.12
  [(1->4)-beta-D-glucosyl](n) + UDP-alpha-D-glucose = [(1->4)-beta-D-glucosyl](n+1) + UDP + H(+) [RHEA:19929]
  Cofactors: Mn(2+), Zn(2+)
  Location: Cell membrane; Multi-pass membrane protein
Member: Probable cellulose synthase A catalytic subunit 5 [UDP-forming], gene CESA5 (Os03g0837100), UniProt Q851L8, EC 2.4.1.12
  [(1->4)-beta-D-glucosyl](n) + UDP-alpha-D-glucose = [(1->4)-beta-D-glucosyl](n+1) + UDP + H(+) [RHEA:19929]
  Cofactors: Mn(2+), Zn(2+)
  Location: Cell membrane; Multi-pass membrane protein
  Function: Probable catalytic subunit of cellulose synthase terminal complexes ('rosettes'), required for beta-1,4-glucan microfibril crystallization, a major mechanism of the cell wall formation.
Member: Probable cellulose synthase A catalytic subunit 6 [UDP-forming], gene CESA6 (Os07g0252400), UniProt Q6YVM4, EC 2.4.1.12
  [(1->4)-beta-D-glucosyl](n) + UDP-alpha-D-glucose = [(1->4)-beta-D-glucosyl](n+1) + UDP + H(+) [RHEA:19929]
  Cofactors: Mn(2+), Zn(2+)
  Location: Cell membrane; Multi-pass membrane protein
Member: Cellulose synthase A catalytic subunit 7 [UDP-forming], gene CESA7 (Os10g0467800), UniProt Q9AV71, EC 2.4.1.12
  [(1->4)-beta-D-glucosyl](n) + UDP-alpha-D-glucose = [(1->4)-beta-D-glucosyl](n+1) + UDP + H(+) [RHEA:19929]
  Cofactors: Mn(2+), Zn(2+)
  Location: Cell membrane; Multi-pass membrane protein
  Function: Catalytic subunit of cellulose synthase terminal complexes ('rosettes'), required for beta-1,4-glucan microfibril crystallization, a major mechanism of the cell wall formation (By similarity). Involved in the secondary cell wall formation.
Member: Probable cellulose synthase A catalytic subunit 8 [UDP-forming], gene CESA8 (Os07g0208500), UniProt Q84ZN6, EC 2.4.1.12
  [(1->4)-beta-D-glucosyl](n) + UDP-alpha-D-glucose = [(1->4)-beta-D-glucosyl](n+1) + UDP + H(+) [RHEA:19929]
  Cofactors: Mn(2+), Zn(2+)
  Location: Cell membrane; Multi-pass membrane protein
  Function: Probable catalytic subunit of cellulose synthase terminal complexes ('rosettes'), required for beta-1,4-glucan microfibril crystallization, a major mechanism of the cell wall formation.
Member: Cellulose synthase A catalytic subunit 9 [UDP-forming], gene CESA9 (Os09g0422500), UniProt Q69P51, EC 2.4.1.12
  [(1->4)-beta-D-glucosyl](n) + UDP-alpha-D-glucose = [(1->4)-beta-D-glucosyl](n+1) + UDP + H(+) [RHEA:19929]
  Cofactors: Mn(2+), Zn(2+)
  Location: Cell membrane; Multi-pass membrane protein
  Function: Catalytic subunit of cellulose synthase terminal complexes ('rosettes'), required for beta-1,4-glucan microfibril crystallization, a major mechanism of the cell wall formation (By similarity). Involved in the secondary cell wall formation.

Pathway: plant cellulose biosynthesis (glycan metabolism) in Oryza sativa subsp. japonica (Rice).
